Reaction: alpha-lactose + Acceptor = 3'-ketolactose + a reduced two electron carrier
Not balanced or not checked.

The same reaction in each source database:
- ModelSEED: LACT + Acceptor = 3-Ketolactose + Donor-H2

Names: D-aldohexopyranoside dehydrogenase; Glucoside 3-dehydrogenase; LACTOSE-DEHYDRO-RXN.c; glucoside 3-dehydrogenase (acceptor)
EC numbers: 1.1.99.13 (glucoside 3-dehydrogenase (acceptor))
Source identifiers: ModelSEED rxn20021
MetaNetX MNXR175539
